2,4,6-triiodophenol
Gallus gallus, Comparative Toxicogenomics Database, MeSH C066859

Interactions in context:
- 2,4,6-triiodophenol inhibits the reaction [[6-fluorotestosterone co-treated with Norgestrel] binds to and results in increased activity of AR protein] (PMID 33049310)
- 2,4,6-triiodophenol binds to and affects the activity of ESR1 protein (PMID 33049310)
